MNXR187126: reaction in the MetaNetX namespace

Reaction: DNA-Ligase-L-lysine-adenylate (MNXM1091485) + H(+) (MNXM1) + phosphate (MNXM9) = BCCP-monomers (MNXM16230) + ADP (MNXM40333)
Mass and charge balanced.

The same reaction in each source database:
- ModelSEED rxn46867: ADP + BCCP-monomers = Phosphate + 2 H+ + DNA-Ligase-L-lysine-adenylate
